# Phosphomannomutase (manB, b2048, UniProt P24175); also called PMM

Organism: Escherichia coli K-12 MG1655
EC: 5.4.2.8
General function: Involved in intramolecular transferase activity, phosphotransferases
Specific function: Involved in the biosynthesis of the capsular polysaccharide colanic acid

## Pathways
Amino sugar and nucleotide sugar metabolism II (PW000887); Mannose Metabolism (PW000822); colanic acid building blocks biosynthesis (PW000951)

## Reactions
D-Mannose 1-phosphate <=> Mannose 6-phosphate (R01818; PMID 21988831)
α-D-mannose 6-phosphate => D-Mannose 1-phosphate
α-D-mannose 6-phosphate <=> α-D-mannose 1-phosphate

## Metabolites
D-Mannose 1-phosphate; Mannose 6-phosphate

## Gene Ontology
Function: binding; catalytic activity; cation binding; intramolecular transferase activity; intramolecular transferase activity, phosphotransferases; ion binding; isomerase activity; magnesium ion binding; metal ion binding
Process: carbohydrate metabolic process; metabolic process; primary metabolic process

## References
PMID 7815923, PMID 9278503, PMID 16738553, PMID 9097040, PMID 8759852